KRTAP27-1 (Homo sapiens): relations recorded in Comparative Toxicogenomics Database

KRTAP27-1 is affected by 4,4'-sulfonyldiphenol [PMID 31601247]; benzo[a]pyrene [PMID 27901495]; dioxygen [PMID 24236059]; malathion [PMID 37047231]; permethrin [PMID 37047231].